Pathway figure: Green tea polyphenol epigallocatechin-3-gallate: inflammation and arthritis
Paper: Green tea polyphenol epigallocatechin-3-gallate: inflammation and arthritis. Rashmi Singh, et al. Life Sci. ;86(25-26):907-918. PMC3146294, F1

Caption: EGCG regulates inflammation and joint degeneration by modulating MAPKs, AP-1, NF-κB pathway and STAT signaling activated by TNF-α, IL-1β and IFN-γ in various cell types.
